Relations of Homo sapiens BCL11B in Comparative Toxicogenomics Database, through Pathway Commons
This database curates links between chemicals and genes. Its gene-to-gene pairs are inferred by rule, often only because both genes are linked to the same chemical, so the cited papers may not show a direct effect.

BCL11B has its expression controlled by NOG [PMID 27188386].
BCL11B is affected by 1,2-dichloroethane [PMID 37028497]; Aflatoxin B2 alpha [PMID 30157460]; benzo[a]pyrene [PMID 27901495, 30157460]; benzo[e]pyrene [PMID 30157460]; bisphenol A [PMID 31601247]; calcitriol [PMID 16002434]; dorsomorphin [PMID 27188386]; ethyl methanesulfonate [PMID 23649840]; hydroquinone [PMID 31256213]; iron dichloride [PMID 35984750]; methapyrilene [PMID 30157460]; methyl methanesulfonate [PMID 23649840]; methylarsonous acid [PMID 22108045]; rotenone [PMID 29955902]; silicon dioxide [PMID 25351596, 25895662]; sodium arsenite [PMID 28589171]; trichostatin A [PMID 24935251]; valproic acid [PMID 23179753, 24935251, 25979313, 26272509, 27188386, 29154799].